MNXR205057: reaction in the MetaNetX namespace

Reaction: diphosphate + all-cis-10,13,16,19-docosatetraenoyl-CoA + H(+) + AMP = ATP + CoA + lynenic acid
Mass and charge balanced.
Compounds:
- diphosphate (MNXM11; chebi:33019), HO7P2, charge -3, SMILES [H]OP(=O)([O-])OP(=O)([O-])[O-]
- all-cis-10,13,16,19-docosatetraenoyl-CoA (MNXM1560355; vmhM:CE4854), C43H66N7O17P3S, charge -4, SMILES CCC=CCC=CCC=CCC=CCCCCCCCCC(=O)SCCN=C([O-])CCN=C([O-])C(O)C(C)(C)COP(=O)(O)OP(=O)(O)OCC1OC(N2C=NC3=C(N)N=CN=C32)C(O)C1OP(=O)([O-])[O-]
- H(+) (MNXM1; mnx:PROTON), H, charge 1, SMILES [H+]
- AMP (MNXM728294; chebi:456215), C10H12N5O7P, charge -2, SMILES NC1=NC=NC2=C1N=CN2[C@@H]1O[C@H](COP(=O)([O-])[O-])[C@@H](O)[C@H]1O
- ATP (MNXM3; chebi:30616), C10H12N5O13P3, charge -4, SMILES NC1=NC=NC2=C1N=CN2[C@@H]1O[C@H](COP(=O)([O-])OP(=O)([O-])OP(=O)([O-])[O-])[C@@H](O)[C@H]1O
- CoA (MNXM727276; chebi:57287), C21H32N7O16P3S, charge -4, SMILES CC(C)(COP(=O)([O-])OP(=O)([O-])OC[C@H]1O[C@@H](N2C=NC3=C2N=CN=C3N)[C@H](O)[C@@H]1OP(=O)([O-])[O-])[C@@H](O)C(=O)NCCC(=O)NCCS
- lynenic acid (MNXM744522; chebi:197291), C22H36O2, charge 0, SMILES CC/C=C\C/C=C\C/C=C\C/C=C\CCCCCCCCC(=O)O

The same reaction in each source database:
- VMH HMR_0389: ATP + Coenzyme A + 10Z,13Z,16Z,19Z-Docosatetraenoic Acid => AMP + Diphosphate + all-cis-10,13,16,19-docosatetraenoyl-CoA
